Relations of Homo sapiens MIR5571 in Comparative Toxicogenomics Database, through Pathway Commons

MIR5571 is affected by decabromodiphenyl ether [PMID 34166751]; sodium arsenite [PMID 28972549].